CMI 392
Homo sapiens, Comparative Toxicogenomics Database, MeSH C112433

Interactions in context:
- CMI 392 inhibits the reaction [Tetradecanoylphorbol Acetate results in increased activity of MPO protein] (PMID 11529688)
- CMI 392 binds to and results in decreased activity of PTAFR protein (PMID 11529688, 9599246)
- CMI 392 inhibits the reaction [Platelet Activating Factor binds to PTAFR protein] (PMID 11529688)
